A drug

## Properties
  Component: Poria sclerotium, Cinnamon bark, Glycyrrhiza, Jujube

## Efficacy
  Sedative

Name of this drug: Ryokeikansoto
KEGG drug D09040

## Classification
  Classification of Japanese OTC drugs > Kampo preparations > 78 Kampo formulas (210 formulas)
  Risk category of Japanese OTC drugs > Second-class OTC drugs > TCM formulas > Ryokeikansoto
  Traditional Chinese Medicine in Japan > Formulas > Formulas for Qi > Sedative formulas

## Cross-references
  PubChem: 96025723
